luteolinidin 5-O-glucoside biosynthesis

Organisms with evidence: Saussurea medusa, Sinningia cardinalis, Zea mays
Source: MetaCyc

Reaction steps:
1. (2S)-eriodictyol + NADPH + 2 H+ => luteoforol + NADP+ (EC 1.1.1.234; RXN-14422)
   enzyme: eriodictyol 4-reductase (cv Pirat), gene not recorded (protein dihydroflavonol 4-reductase/flavanone 4-reductase); inhibited by o-phenanthroline, p-hydroxymercuribenzoate
   enzyme: eriodictyol 4-reductase (cv sm), gene not recorded (protein dihydroflavonol 4-reductase/flavanone 4-reductase); inhibited by p-hydroxymercuribenzoate, o-phenanthroline
   enzyme: eriodictyol 4-reductase [Saussurea medusa], encoded by DFR (A5Z0G1)
   enzyme: eriodictyol 4-reductase [Sinningia cardinalis], encoded by DFR/FNR (Q6EFA4); inhibited by p-chloromercuribenzoate
   enzyme: eriodictoyl 4-reductase [Zea mays], encoded by A1 (P51108)
2. luteoforol + oxygen + 2-oxoglutarate + H+ => luteolinidin + succinate + CO2 + 2 H2O (EC 1.14.20.-; RXN-14423)
   enzyme: luteoforol oxygenase, gene not recorded
3. UDP-α-D-glucose + luteolinidin => luteolinidin 5-O-glucoside + UDP + 2 H+ (EC 2.4.1.-; RXN-14424)
   enzyme: luteolinidin 5-O-glucosyltransferase [Sinningia cardinalis], encoded by UGT5 (D7URL9)

Genes (4): DFR, DFR/FNR, A1, UGT5

Identifier: PWY-7252
Pathway class: Anthocyanin Biosynthesis
Linked pathways: (2S)-eriodictyol -> luteolin biosynthesis
Expected taxonomic range: Viridiplantae
Expected taxonomic range: Viridiplantae
